Reaction: NADH + sulfur = hydrogen sulfide + NAD(+)
Mass and charge balanced.

The same reaction in each source database:
- KEGG: Hydrogen sulfide + NAD+ <=> Sulfur + NADH + H+
- Rhea: hydrogen sulfide + NAD(+) = sulfur + NADH
- ModelSEED: NAD + H2S = NADH + S

Names: hydrogen sulfide:NAD+ oxidoreductase (CoA-dependent); NAD(P)H sulfur oxidoreductase (CoA-dependent)
EC numbers: 1.8.1.18 (NAD(P)H sulfur oxidoreductase (CoA-dependent))
Source identifiers: KEGG R10419, Rhea 36599, ModelSEED rxn40223
MetaNetX MNXR113761
